alpha-meroacyl-3-AMP (cpd16908) in ModelSEED biochemistry

formula C63H113N5O8P, charge -1, mass 1098.0

Formed in:
- AMP + 2 H+ + alpha-meroacyl-3-ACP-2-cyclopropane-rings <=> ACP + alpha-meroacyl-3-AMP (rxn13464)
Consumed in:
- H2O + carboxy hexacosanoyl-CoA + alpha-meroacyl-3-AMP <=> CoA + CO2 + AMP + alpha-meroacyl-3-mycolate (rxn13509)